Organism: Homo sapiens

Complexes listed under this subunit:
[this subunit] x4, TRIM7 x4 [PDB; PDB:7ow2]

Subunit: RNF187